Regulon: Lysine regulon
Species: Clostridium novyi NT
Database: RegPrecise 3
Biological process: Lysine biosynthesis
Effector: Lysine
Regulator family: RF00168
Regulog: Lysine - Clostridiaceae
Regulator type: RNA regulatory element
Size: 3 genes in 3 operons
Method: comparative genomics reconstruction; positions are relative to the first gene's start codon

Regulated operons:
Operon lysW
  Element: GTTTAGTGATAGAGG... at -307 (score 116.4)
  lysW (NT01CX_0133): Predicted lysine transporter, NhaC family
Operon lysP
  Element: TAACTAAGATAGAGG... at -340 (score 110.5)
  lysP (NT01CX_2354): Lysine-specific permease
Operon lysA
  Element: CCTAAGGTAGAGGTG... at -319 (score 100.3)
  lysA (NT01CX_1352): Diaminopimelate decarboxylase (EC 4.1.1.20)
